UDP-Gal:alpha-D-GlcNAc-diphosphoundecaprenol beta-1,4-galactosyltransferase
Rhea reaction RHEA:36751

Enzyme classification: EC 2.4.1.304, UDP-Gal:alpha-D-GlcNAc-diphosphoundecaprenol beta-1,4-galactosyltransferase
Equation: N-acetyl-alpha-D-glucosaminyl-di-trans,octa-cis-undecaprenyl diphosphate + UDP-alpha-D-galactose = beta-D-Gal-(1->4)-alpha-D-GlcNAc-di-trans,octa-cis-undecaprenyl diphosphate + UDP + H(+)
Left side:
- N-acetyl-alpha-D-glucosaminyl-di-trans,octa-cis-undecaprenyl diphosphate [N-acetyl-α-D-glucosaminyl-1-diphospho-ditrans,polycis-undecaprenol(2−)]: CHEBI:62959; formula C63H103NO12P2, charge -2; SMILES CC(=O)N[C@H]1[C@@H](OP(=O)([O-])OP(=O)([O-])OC/C=C(/C)CC/C=C(/C)CC/C=C(/C)CC/C=C(/C)CC/C=C(/C)CC/C=C(/C)CC/C=C(/C)CC/C=C(/C)CC/C=C(\C)CC/C=C(\C)CCC=C(C)C)O[C@H](CO)[C@@H](O)[C@@H]1O
- UDP-alpha-D-galactose [UDP-α-D-galactose(2−)]: CHEBI:66914; formula C15H22N2O17P2, charge -2; SMILES O=c1ccn([C@@H]2O[C@H](COP(=O)([O-])OP(=O)([O-])O[C@H]3O[C@H](CO)[C@H](O)[C@H](O)[C@H]3O)[C@@H](O)[C@H]2O)c(=O)[nH]1
Right side:
- beta-D-Gal-(1->4)-alpha-D-GlcNAc-di-trans,octa-cis-undecaprenyl diphosphate [β-D-Gal-(1→4)-α-D-GlcNAc-diphospho-ditrans,octacis-undecaprenol(2−)]: CHEBI:73984; formula C69H113NO17P2, charge -2; SMILES CC(=O)N[C@H]1[C@@H](OP(=O)([O-])OP(=O)([O-])OC/C=C(/C)CC/C=C(/C)CC/C=C(/C)CC/C=C(/C)CC/C=C(/C)CC/C=C(/C)CC/C=C(/C)CC/C=C(/C)CC/C=C(\C)CC/C=C(\C)CCC=C(C)C)O[C@H](CO)[C@@H](O[C@@H]2O[C@H](CO)[C@H](O)[C@H](O)[C@H]2O)[C@@H]1O
- UDP [UDP(3−)]: CHEBI:58223; formula C9H11N2O12P2, charge -3; SMILES O=c1ccn([C@@H]2O[C@H](COP(=O)([O-])OP(=O)([O-])[O-])[C@@H](O)[C@H]2O)c(=O)[nH]1
- H(+) [hydron]: CHEBI:15378; formula H, charge 1; SMILES [H+]
Reaction SMILES (left to right): CC(=O)N[C@H]1[C@@H](OP(=O)([O-])OP(=O)([O-])OC/C=C(/C)CC/C=C(/C)CC/C=C(/C)CC/C=C(/C)CC/C=C(/C)CC/C=C(/C)CC/C=C(/C)CC/C=C(/C)CC/C=C(\C)CC/C=C(\C)CCC=C(C)C)O[C@H](CO)[C@@H](O)[C@@H]1O.O=C1C=CN([C@@H]2O[C@H](COP(=O)([O-])OP(=O)([O-])O[C@H]3O[C@H](CO)[C@H](O)[C@H](O)[C@H]3O)[C@@H](O)[C@H]2O)C(=O)N1>>CC(=O)N[C@H]1[C@@H](OP(=O)([O-])OP(=O)([O-])OC/C=C(/C)CC/C=C(/C)CC/C=C(/C)CC/C=C(/C)CC/C=C(/C)CC/C=C(/C)CC/C=C(/C)CC/C=C(/C)CC/C=C(\C)CC/C=C(\C)CCC=C(C)C)O[C@H](CO)[C@@H](O[C@@H]2O[C@H](CO)[C@H](O)[C@H](O)[C@H]2O)[C@@H]1O.O=C1C=CN([C@@H]2O[C@H](COP(=O)([O-])OP(=O)([O-])[O-])[C@@H](O)[C@H]2O)C(=O)N1.[H+]
Status: approved, chemically balanced.
Cross-references: KEGG R10433; MetaCyc RXN-14557

Enzymes curated in Swiss-Prot (1 proteins, 1 organisms):
- Shigella boydii: wfeD, UDP-Gal:alpha-D-GlcNAc-diphosphoundecaprenol beta-1,4-galactosyltransferase (B5L3X1; experimental; PMID:21057010)

Literature: PMID:21057010
